The Phospho-Glycerol/Phospho-Glycerate Transferase (PGT) Family (TC 9.B.261)

Transporter Classification Database family. Class 9: Incompletely Characterized Transport Systems; subclass 9.B: Putative transport proteins.

The Phospho-Glycerol/Phospho-Glycerate Transferase (PGT) Family

Phosphoglycerol transferase I, MdoB, OpgO or YjjO, an enzyme of the inner, cytoplasmic membrane of E. coli, catalyzes the transfer of phosphoglycerol residues from phosphatidylglycerol to membrane-derived oligosaccharides. The products are a phosphoglycerol diester derivative of membrane-derived oligosaccharides and sn-1,2-diglyceride. This enzyme has its active site on the outer surface of the inner membrane. A mutant makes membrane-derived oligosaccharides devoid of phosphoglycerol residues (Jackson et al. 1984).

Membrane-derived oligosaccharides (MDOs) may comprise up to 7% of the cells dry weight. The biosynthesis of MDO is osmoregulated and linked to the metabolism of phospholipids. This leads to substitution of MDO with sn-1-phosphoglycerol and phosphoethanolamine. MDOs also contain succinate in O-ester linkage. The ethanolamine content of MDOs isolated from a mdoB mutant strain is elevated, whereas the number of succinate residues is not affected. The only phenotype of mdoB mutants is a dramatic reduction of the diglyceride content (Fiedler and Rotering 1985).